YPR127W (SGD:S000006331)
Organism: Saccharomyces cerevisiae S288C
Type: Gene Ontology causal activity model

Annotated activities:
- YPR127W has no recorded biological process [no data found: GO_REF:0000015]
- YPR127W has no recorded molecular function [no data found: GO_REF:0000015]
Other statements:
- YPR127W (located in cytoplasm) [high throughput direct assay: PMID 14562095]
- YPR127W (located in nucleus) [high throughput direct assay: PMID 14562095]